# neprilysin
EC 3.4.24.11
Class: Hydrolases > Acting on peptide bonds (peptidases) > Metalloendopeptidases
Also called: neutral endopeptidase; endopeptidase 24.11; kidney-brush-border neutral peptidase; enkephalinase (misleading); endopeptidase-2; CALLA (common acute lymphoblastic leukemia-associated) antigens; CALLA antigen; endopeptidase; membrane metalloendopeptidase; kidney-brush-border neutral endopeptidase; kidney-brush-border neutral proteinase; CALLA glycoprotein; CALLA; common acute lymphoblastic leukemia antigen; CALLA glycoproteins; common acute lymphoblastic leukemia-associated antigens; neutral metallendopeptidase; NEP; neutral endopeptidase 24.11; CD10; acute lymphoblastic leukemia antigen

[Reaction]
* Preferential cleavage of polypeptides between hydrophobic residues, particularly with Phe or Tyr at P1'

[Comment]
* A membrane-bound glycoprotein widely distributed in animal tissues. Inhibited by phosphoramidon and thiorphan. Common acute lymphoblastic leukemia antigen (CALLA). Type example of peptidase family M13

[Orthologs]
* neprilysin (MMEL1, NEP, K08635): human MMEL1
* neprilysin (MME, CD10, K01389): human MME

[History]
* EC 3.4.24.11 created 1978, modified 1989

[References]
* Matsas R et al. Substance P and [Leu]enkephalin are hydrolyzed by an enzyme in pig caudate synaptic membranes that is identical with the endopeptidase of kidney microvilli. Proc Natl Acad Sci U S A 80:3111-5 (1983) PMID:6190172
* Malfroy B et al. Molecular cloning and amino acid sequence of rat enkephalinase. Biochem Biophys Res Commun 144:59-66 (1987) PMID:3555489
* Letarte M et al. Common acute lymphocytic leukemia antigen is identical to neutral endopeptidase. J Exp Med 168:1247-53 (1988) PMID:2971756
* Erdos EG and Skidgel RA. Neutral endopeptidase 24.11 (enkephalinase) and related regulators of peptide hormones. FASEB J 3:145-51 (1989) PMID:2521610
